Reactions with no subsystem in Escherichia coli B str. REL606
Subsystem of iECB_1328, a genome-scale metabolic model of Escherichia coli B str. REL606. It holds 9 reactions and 9 genes.

1. LPS heptose kinase II (LPS core synthesis)
   ATP + Heptosyl-phospho-heptosyl-heptosyl-kdo2-lipidA => ADP + H+ + Phospho-heptosyl-phospho-heptosyl-heptosyl-kdo2-lipidA  (cytosol)
   Genes: waaY [ECB_03482]

2. Glucosyltransferase II (LPS core synthesis)
   Galactosyl-glucosyl-inner core oligosaccharide lipid A + UDPglucose => Glucosyl-galactosyl-glucosyl-inner core oligosaccharide lipid A + H+ + UDP  (cytosol)
   Genes: waaO [ECB_03486]

3. Glucosyltransferase III (LPS core synthesis)
   Glucosyl-galactosyl-glucosyl-inner core oligosaccharide lipid A + UDPglucose => Glucosyl-glucosyl-galactosyl-glucosyl-inner core oligosaccharide lipid A + H+ + UDP  (cytosol)
   Genes: waaW [ECB_03481]

4. 2,3-dehydroadipyl-CoA hydratase, EC 4.2.1.17
   2,3-dehydroadipyl-CoA + H2O => (3S)-3-Hydroxyadipyl-CoA  (cytosol)
   Genes: fadB [ECB_03737] or yfcX [ECB_02265]

5. URFGTT, EC 2.1.1.163, 2.1.1.201
   2-Octaprenyl-6-methoxy-1,4-benzoquinone + S-Adenosyl-L-methionine => 2-Octaprenyl-3-methyl-6-methoxy-1,4-benzoquinone + S-Adenosyl-L-homocysteine + H+  (cytosol)
   Genes: ubiE [ECB_03726]

6. 3-hydroxyisobutyryl-CoA hydrolase, EC 3.1.2.4
   (S)-3-Hydroxyisobutyryl-CoA + H2O => 3-Hydroxy-2-methylpropanoate + CoA + H+  (cytosol)
   Genes: ECB_04074

7. (S)-Malate:(acceptor) oxidoreductase, EC 1.1.5.4
   FAD + L-Malate => FADH2 + Oxaloacetate  (cytosol)
   Genes: mqo [ECB_02137]

8. S-adenosylmethione:2-demethylmenaquinone methyltransferase
   2-Demethylmenaquinone 8 + S-Adenosyl-L-methionine => S-Adenosyl-L-homocysteine + H+ + Menaquinone 8  (cytosol)
   Genes: ubiE [ECB_03726]

9. Phenylpyruvate:oxygen oxidoreductase (hydroxylating,decarboxylating), EC 1.13.11.27
   O2 + Phenylpyruvate => 2-Hydroxyphenylacetate + CO2  (cytosol)
   Genes: ECB_04075

Genes: waaY, waaO, fadB, yfcX, waaW, ubiE, ECB_04074, mqo, ECB_04075